Candidate Homo sapiens genes, from OCR of the figure and alias matching: SRC, XBP1, BAX, HMOX1, ATF6, FAS, FADD, CASP3, TNF, STAT3, CASP8

Caption: Molecular mechanisms of estrogen-induced tumor regression. (1) Extrinsic death receptor pathway involving FasR-FasL is one of the mechanisms by which estrogen induces apoptosis in LTED breast cancer. (2) E2 rapidly induces endoplasmic reticulum stress and UPR sensors IRE1a, ATF-6 and PERK. (3) UPR-inducer PERK activates NF-κB, which further participates in apoptosis mediated by downstream TNF family member-associated inflammatory proteins in response to E2 treatment in LTED models. (4) Oxidative-stress-induced mitochondrial damage caused by E2 results in apoptosis by increasing the expression of pro-apoptotic proteins and by decreasing the expression of anti-apoptotic proteins. Created with BioRender.com (accessed on 25 May 2023).
Paper: Revisiting Estrogen for the Treatment of Endocrine-Resistant Breast Cancer: Novel Therapeutic Approaches. Nivida Shete, et al. Cancers (Basel). 2023 Jul;15(14):3647. PMC10377916, F2
Pathway figure: Revisiting Estrogen for the Treatment of Endocrine-Resistant Breast Cancer: Novel Therapeutic Approaches
